MNXR103298: PSSA2 hs 18 0 18 1

Reaction: Pe hs 18 0 18 1 (MNXM148411) + L-serine (MNXM737787) = Ps hs 18 0 18 1 (MNXM148484) + ethanolamine (MNXM218)
Not balanced or not checked.
Compounds:
- Pe hs 18 0 18 1 (MNXM148411; biggM:pe_hs_18_0_18_1)
- L-serine (MNXM737787; chebi:33384), C3H7NO3, charge 0, SMILES [NH3+][C@@H](CO)C(=O)[O-]
- Ps hs 18 0 18 1 (MNXM148484; biggM:ps_hs_18_0_18_1)
- ethanolamine (MNXM218; chebi:57603), C2H8NO, charge 1, SMILES [NH3+]CCO

The same reaction in each source database:
- BiGG PSSA2_hs_18_0_18_1 (PSSA2 hs 18 0 18 1): Ethanolamine + Ps hs 18 0 18 1[c] = L-Serine + Pe hs 18 0 18 1[c]
